# Ubiquitin C-terminal hydrolases
Organism: Homo sapiens
Source: HGNC, mainclass

Members (4):
- BAP1, UCHL1, UCHL3, UCHL5